manganese(III) tetrakis(5,10,15,20-benzoic acid)porphyrin
organism not stated, Comparative Toxicogenomics Database, MeSH C517163

Interactions in context:
- manganese(III) tetrakis(5,10,15,20-benzoic acid)porphyrin inhibits the reaction [AGT protein modified form results in increased chemical synthesis of Reactive Oxygen Species] (PMID 16894058)
